MNXR108482: sinapoyl-CoA:glucarolactone O-(hydroxycinnamoyl)transferase

Reaction: D-glucono-1,5-lactone (MNXM1369177) + (E)-sinapoyl-CoA (MNXM953) = CoA (MNXM727276) + O-sinapoylglucarolactone (MNXM93727)
Not balanced or not checked.
Compounds:
- D-glucono-1,5-lactone (MNXM1369177; chebi:16217), C6H10O6, charge 0, SMILES O=C1O[C@H](CO)[C@@H](O)[C@H](O)[C@H]1O
- (E)-sinapoyl-CoA (MNXM953; chebi:57393), C32H42N7O20P3S, charge -4, SMILES COC1=CC(/C=C/C(=O)SCCNC(=O)CCNC(=O)[C@H](O)C(C)(C)COP(=O)([O-])OP(=O)([O-])OC[C@H]2O[C@@H](N3C=NC4=C3N=CN=C4N)[C@H](O)[C@@H]2OP(=O)([O-])[O-])=CC(OC)=C1O
- CoA (MNXM727276; chebi:57287), C21H32N7O16P3S, charge -4, SMILES CC(C)(COP(=O)([O-])OP(=O)([O-])OC[C@H]1O[C@@H](N2C=NC3=C2N=CN=C3N)[C@H](O)[C@@H]1OP(=O)([O-])[O-])[C@@H](O)C(=O)NCCC(=O)NCCS
- O-sinapoylglucarolactone (MNXM93727; metacycM:O-SINAPOYLGLUCAROLACTONE), C17H18O11, charge 0, SMILES COC1=CC(/C=C/C(=O)OC(=O)[C@H]2OC(=O)[C@H](O)[C@@H](O)[C@@H]2O)=CC(OC)=C1O
EC numbers: 2.3.1.132 (glucarolactone O-hydroxycinnamoyltransferase)

The same reaction in each source database:
- KEGG R03861 (sinapoyl-CoA:glucarolactone O-(hydroxycinnamoyl)transferase): Sinapoyl-CoA + D-Glucono-1,5-lactone <=> CoA + O-Sinapoylglucarolactone
- ModelSEED rxn02723 (Sinapoyl-CoA:glucarolactone O-(hydroxycinnamoyl)transferase; R03861): Gluconolactone + Sinapoyl-CoA = CoA + O-Sinapoylglucarolactone
